Pathway: pentose phosphate pathway
Organism: Streptococcus equi subsp. equi (strain 4047)

Class: Carbohydrate degradation

Sub-pathway: D-ribose 5-phosphate from D-ribulose 5-phosphate (non-oxidative stage)
Step 1 of 1: Ribose-5-phosphate isomerase A, gene rpiA (SEQ_1356), UniProt C0M7X6, EC 5.3.1.6
  aldehydo-D-ribose 5-phosphate = D-ribulose 5-phosphate [RHEA:14657]
  Function: Catalyzes the reversible conversion of ribose-5-phosphate to ribulose 5-phosphate.
  Evidence for the pathway: by sequence model

Sub-pathway: D-glyceraldehyde 3-phosphate and beta-D-fructose 6-phosphate from D-ribose 5-phosphate and D-xylulose 5-phosphate (non-oxidative stage)
Step 2 of 3: Transaldolase, gene tal (SEQ_1819), UniProt C0M7L5, EC 2.2.1.2
  D-sedoheptulose 7-phosphate + D-glyceraldehyde 3-phosphate = D-erythrose 4-phosphate + beta-D-fructose 6-phosphate [RHEA:17053]
  Location: Cytoplasm
  Function: Transaldolase involved in the non-oxidative phase in the pentose phosphate pathway. Catalyzes the reversible conversion of sedoheptulose-7-phosphate and D-glyceraldehyde 3-phosphate into erythrose-4-phosphate and beta-D-fructose 6-phosphate. Transaldolase is important for the balance of metabolites in the pentose-phosphate pathway.
  Evidence for the pathway: by sequence model
